MNXR198136: reaction in the MetaNetX namespace

Reaction: 2-oxohex-3-enedioic acid + catechol = H(+) + 2-hydroxy-6-(2-hydroxyphenoxy)-6-oxo-cis,cis-hexa-2,4-dienoate + H2O
Mass and charge balanced.
Compounds:
- 2-oxohex-3-enedioic acid (MNXM1371232; chebi:64927), C6H6O5, charge 0, SMILES O=C(O)CC=CC(=O)C(=O)O
- catechol (MNXM731896; chebi:18135), C6H6O2, charge 0, SMILES OC1=CC=CC=C1O
- H(+) (MNXM1; mnx:PROTON), H, charge 1, SMILES [H+]
- 2-hydroxy-6-(2-hydroxyphenoxy)-6-oxo-cis,cis-hexa-2,4-dienoate (MNXM3463; chebi:19327), C12H9O6, charge -1, SMILES O=C(/C=C\C=C(\O)C(=O)[O-])OC1=CC=CC=C1O
- H2O (WATER; mnx:WATER), H2O, charge 0, SMILES [H]O[H]

The same reaction in each source database:
- ModelSEED rxn46353: H2O + 2-Hydroxy-6-oxo-6-(2-hydroxyphenoxy)-hexa-2,4-dienoate = H+ + Catechol + (2Z,4E)-2-hydroxyhexa-2,4-dienedioate
